Pentose Phosphate Pathway in Escherichia coli SE15
Subsystem of iECSF_1327, a genome-scale metabolic model of Escherichia coli SE15. It holds 12 reactions and 14 genes.

1. Glucose 6-phosphate dehydrogenase (G6PDH2r), EC 1.1.1.363, 1.1.1.49
   D-Glucose 6-phosphate + NADP+ <-> 6-phospho-D-glucono-1,5-lactone + H+ + NADPH  (cytosol)
   Genes: ECSF_1710
   Rhea 15842, 15843; KEGG R00835; MetaNetX MNXR99907

2. 6-phosphogluconolactonase (PGL), EC 3.1.1.31
   6-phospho-D-glucono-1,5-lactone + H2O -> 6-Phospho-D-gluconate + H+  (cytosol)
   Genes: ECSF_0693
   Rhea 12559, 12556; KEGG R02035; MetaNetX MNXR102539

3. 6-phosphogluconate dehydratase (EDD), EC 4.2.1.12
   6-Phospho-D-gluconate -> 2-Dehydro-3-deoxy-D-gluconate 6-phosphate + H2O  (cytosol)
   Genes: ECSF_1709
   Rhea 17280, 17278; KEGG R02036; MetaNetX MNXR97898

4. 2-dehydro-3-deoxy-phosphogluconate aldolase (EDA), EC 4.1.2.14, 4.1.2.55
   2-Dehydro-3-deoxy-D-gluconate 6-phosphate -> Glyceraldehyde 3-phosphate + Pyruvate  (cytosol)
   Genes: ECSF_1708
   Rhea 17092, 17091; KEGG R05605; MetaNetX MNXR97897

5. Transaldolase (TALA), EC 2.2.1.2
   Glyceraldehyde 3-phosphate + Sedoheptulose 7-phosphate <-> D-Erythrose 4-phosphate + D-Fructose 6-phosphate  (cytosol)
   Genes: ECSF_2316 or ECSF_0008
   Rhea 17056, 17055; KEGG R01827; MetaNetX MNXR104715

6. Sedoheptulose 1,7-bisphosphate D-glyceraldehyde-3-phosphate-lyase (FBA3), EC 4.1.2.13
   Sedoheptulose 1,7-bisphosphate <-> Dihydroxyacetone phosphate + D-Erythrose 4-phosphate  (cytosol)
   Genes: ECSF_2717
   Rhea 30167, 30170; KEGG R01829; MetaNetX MNXR99461

7. Transketolase (TKT2), EC 2.2.1.1
   D-Erythrose 4-phosphate + D-Xylulose 5-phosphate <-> D-Fructose 6-phosphate + Glyceraldehyde 3-phosphate  (cytosol)
   Genes: ECSF_2317
   Rhea 27627, 27628; KEGG R01830; MetaNetX MNXR104869

8. Transketolase (TKT1), EC 2.2.1.1
   Alpha-D-Ribose 5-phosphate + D-Xylulose 5-phosphate <-> Glyceraldehyde 3-phosphate + Sedoheptulose 7-phosphate  (cytosol)
   Genes: ECSF_2317
   MetaNetX MNXR104868

9. Phosphofructokinase (s7p) (PFK_3), EC 2.7.1.11
   ATP + Sedoheptulose 7-phosphate -> ADP + H+ + Sedoheptulose 1,7-bisphosphate  (cytosol)
   Genes: ECSF_3776
   Rhea 31445, 31446; KEGG R01843; MetaNetX MNXR102510

10. Phosphogluconate dehydrogenase (GND), EC 1.1.1.44, 1.1.1.351
   6-Phospho-D-gluconate + NADP+ -> CO2 + NADPH + D-Ribulose 5-phosphate  (cytosol)
   Genes: ECSF_1919
   Rhea 10116, 10117; KEGG R01528; MetaNetX MNXR100389

11. Ribulose 5-phosphate 3-epimerase (RPE), EC 5.1.3.1
   D-Ribulose 5-phosphate <-> D-Xylulose 5-phosphate  (cytosol)
   Genes: ECSF_4233 or ECSF_3207
   Rhea 13677, 13680; KEGG R01529; MetaNetX MNXR104083

12. Ribose-5-phosphate isomerase (RPI), EC 5.3.1.6
   Alpha-D-Ribose 5-phosphate <-> D-Ribulose 5-phosphate  (cytosol)
   Genes: ECSF_2707 or ECSF_3971
   MetaNetX MNXR104084